col19a1 (ZFIN:ZDB-GENE-090312-196)
Organism: Danio rerio
Type: Gene Ontology causal activity model

Annotated activities:
- col19a1 acts causally upstream of or within axon extension involved in axon guidance [PMID 21098567]